MNXR187315: reaction in the MetaNetX namespace

Reaction: beta-D-ribopyranose (MNXM732914) = D-ribopyranose (MNXM732916)
Mass and charge balanced.
Compounds:
- beta-D-ribopyranose (MNXM732914; chebi:27476), C5H10O5, charge 0, SMILES O[C@@H]1[C@H](O)[C@H](O)CO[C@H]1O
- D-ribopyranose (MNXM732916; chebi:47006), C5H10O5, charge 0, SMILES OC1OC[C@@H](O)[C@@H](O)[C@H]1O

The same reaction in each source database:
- ModelSEED rxn47187: Ribose = D-Ribopyranose
